Thiophanate
Podarcis siculus, Comparative Toxicogenomics Database, MeSH D013875

Thiophanate results in increased expression of protein:
- AOX1, PPARA (PMID 17329170)

Thiophanate results in decreased expression of protein:
- POMC (PMID 17549544)
